Organism: Arabidopsis thaliana
Source: PlantGSEA

Genes (28):
- ACX1 (acyl-CoA oxidase 1)
- ACX2 (acyl-CoA oxidase 2)
- ACX3 (acyl-CoA oxidase 3)
- ACX4 (acyl-CoA oxidase 4)
- ACX5 (acyl-CoA oxidase 5)
- ACX6 (acyl-CoA oxidase 6)
- AIM1 (Enoyl-CoA hydratase/isomerase family)
- AOC1 (allene oxide cyclase 1)
- AOC2 (allene oxide cyclase 2)
- AOC3 (allene oxide cyclase 3)
- AOC4 (allene oxide cyclase 4)
- AOS (allene oxide synthase)
- DOX1 (Peroxidase superfamily protein)
- HPL1 (hydroperoxide lyase 1)
- JMT (jasmonic acid carboxyl methyltransferase)
- KAT5 (peroxisomal 3-keto-acyl-CoA thiolase 2)
- LOX1 (lipoxygenase 1)
- LOX2 (lipoxygenase 2)
- LOX3 (lipoxygenase 3)
- LOX4 (PLAT/LH2 domain-containing lipoxygenase family protein)
- LOX5 (PLAT/LH2 domain-containing lipoxygenase family protein)
- LOX6 (PLAT/LH2 domain-containing lipoxygenase family protein)
- MFP2 (multifunctional protein 2)
- OPCL1 (OPC-8:0 CoA ligase1)
- OPR1 (12-oxophytodienoate reductase 1)
- OPR2 (12-oxophytodienoate reductase 2)
- OPR3 (oxophytodienoate-reductase 3)
- PKT3 (peroxisomal 3-ketoacyl-CoA thiolase 3)

Gene list: KEGG_ALPHA-LINOLENIC_ACID_METABOLISM
alpha-Linolenic acid metabolism
Collection: other
